SAC7 (SGD:S000002797)
Organism: Saccharomyces cerevisiae S288C
Type: Gene Ontology causal activity model

Annotated activities:
- SAC7 has GTPase activator activity; input RHO1 [direct assay: PMID 9038344]
- SAC7 acts in negative regulation of Rho protein signal transduction [genetic interaction: PMID 9038344]
- SAC7 acts in regulation of fungal-type cell wall organization [genetic interaction: PMID 12949174]
- SAC7 acts in regulation of actin cytoskeleton organization [genetic interaction: PMID 2183030]
Other statements:
- SAC7 (located in cell cortex) [direct assay: PMID 23878277]